EC 1.18.1.8: ferredoxin-NAD+ oxidoreductase (Na+-transporting) (BRENDA)
Reaction: 2 reduced ferredoxin [iron-sulfur] cluster + NAD+ + H+ + Na+/[side 1] = 2 oxidized ferredoxin [iron-sulfur] cluster + NADH + Na+/[side 2]
Class: Oxidoreductases > Acting on iron-sulfur proteins as donors > With NAD+ or NADP+ as acceptor
Synonyms: ferredoxin:heterodisulfide oxidoreductase, ferredoxin:NAD+-oxidoreductase complex, Fno, Na+-translocating ferredoxin:NAD+ oxidoreductase, Na+-translocating ferredoxin:NAD+-oxidoreductase, NADH:ferredoxin-oxidoreductase, Nfo, reduced ferredoxin:NAD+ oxidoreductase, Rnf, Rnf complex, Rnf1 complex, Rnf2 complex, sodium motive ferredoxin:NAD+ oxidoreductase